MNXR176983: chlorophyll(ide) b reductase

Reaction: 7(1)-hydroxychlorophyll a (MNXM1107679) + NAD(P) (MNXM137) = Chlorophyll b (MNXM1108242) + NAD(P)H (MNXM162231)
Not balanced or not checked.
EC numbers: 1.1.1.294 (chlorophyll(ide) b reductase)

The same reaction in each source database:
- ModelSEED rxn24369 (chlorophyll(ide) b reductase; 71-hydroxychlorophyllide-a:NAD(P)+ oxidoreductase; Chl b reductase; RXN-7678.c; chlorophyll b reductase): 7(1)-Hydroxychlorophyll a + NAD-P-OR-NOP = H+ + Chlorophyll b + NADH-P-OR-NOP
- ModelSEED rxn24370 (chlorophyll(ide) b reductase; 71-hydroxychlorophyllide-a:NAD(P)+ oxidoreductase; Chl b reductase; RXN-7678.d; chlorophyll b reductase): 7(1)-Hydroxychlorophyll a + NAD-P-OR-NOP = H+ + Chlorophyll b + NADH-P-OR-NOP
